# IscR2 regulon

Organism: Rhodospirillum centenum SW
Source: RegPrecise 3
Regulator type: Transcription factor
Regulation mode: activator (repressor)
Size: 8 genes in 1 operons
Method: comparative genomics reconstruction; positions are relative to the first gene's start codon

Regulated operons:
- iscR2-sufB-sufC-sufD-sufS-sufE2-sufT-sufA. Site: AATGTGTACCAGTTTGGTCCGATTT at -81 (score 5.8). Genes: iscR2 (RC1_0494): Iron-sulfur cluster regulator IscR; sufB (RC1_0493): Iron-sulfur cluster assembly protein SufB; sufC (RC1_0492): Iron-sulfur cluster assembly ATPase protein SufC; sufD (RC1_0491): Iron-sulfur (Fe-S) assembly protein SufD; sufS (RC1_0490): cysteine desulfurase SufS; sufE2 (RC1_0489): Putative iron-sulfur cluster assembly scaffold protein for SUF system, SufE2; sufT (RC1_0488): Iron sulfur cluster assembly protein SufT; sufA (RC1_0487): Iron binding protein SufA for iron-sulfur cluster assembly.

Biological process: Iron-sulfur cluster biogenesis
Effector: Iron-sulfur cluster redox state
Regulator family: Rrf2
Regulator locus tag: RC1_0494
Regulog: IscR2 - Rhodospirillales
